# 2-Deoxystreptamine
KEGG compound C02627

## Properties
Formula: C6H14N2O3
Exact mass: 162.1004
Mol weight: 162.19

## Reactions
3-Amino-2,3-dideoxy-scyllo-inosose + L-Glutamine <=> 2-Deoxystreptamine + 2-Oxoglutaramate (R08891, EC 2.6.1.101)
UDP-N-acetyl-alpha-D-glucosamine + 2-Deoxystreptamine <=> UDP + 2'-N-Acetylparomamine (R08894, EC 2.4.1.283)
UDP-glucose + 2-Deoxystreptamine <=> UDP + 2'-Deamino-2'-hydroxyparomamine (R10096, EC 2.4.1.284)

## Pathways
Neomycin, kanamycin and gentamicin biosynthesis (map00524)
Biosynthesis of secondary metabolites (map01110)

## Cross-references
CAS: 2037-48-1
PubChem: 5608
PDB-CCD: 2TB[PDBj] CYY[PDBj] NEB[PDBj]
NIKKAJI: J82.032F
